# RUVBL1 (RuvB like AAA ATPase 1)

Organism: Homo sapiens
Source: CollecTRI
Content: signed transcription factor to target gene interactions collected from curated and text-mined resources

Repressed targets (1):
- TP53 (tumor protein p53): TRRUST; PMID 21617703
